Organism: Homo sapiens
Source: miRTarBase
Content: experimentally tested microRNA to target interactions; genes are those of the organism named

Weak evidence from HITS-CLIP, PMID 19536157 (5):
- AJAP1 (adherens junctions associated protein 1)
- ZNF101 (zinc finger protein 101)
- TGFA (transforming growth factor alpha)
- PHLDA3 (pleckstrin homology like domain family A member 3)
- TMEM184C (transmembrane protein 184C)

Weak evidence from HITS-CLIP, PMID 23313552 (4):
B4GALT1, FTO, IGF1R, POLR3D

Weak evidence from HITS-CLIP, PMID 23824327 (10):
- UQCRB (ubiquinol-cytochrome c reductase binding protein)
- DVL1 (dishevelled segment polarity protein 1)
- NCOA3 (nuclear receptor coactivator 3)
- SLC1A1 (solute carrier family 1 member 1)
- STMP1 (short transmembrane mitochondrial protein 1)
- CXCR6 (C-X-C motif chemokine receptor 6)
- CREBBP (CREB binding lysine acetyltransferase)
- DNASE2 (deoxyribonuclease 2, lysosomal)
- FSIP2 (fibrous sheath interacting protein 2)
- AQP3 (aquaporin 3 (Gill blood group))

Weak evidence from PAR-CLIP, PMID 20371350 (5):
SHMT1, HNRNPA1L2, HNRNPAB, HNRNPA1, CDCA8

Weak evidence from PAR-CLIP, PMID 21572407 (7):
- BTF3L4 (basic transcription factor 3 like 4)
- CDC42SE2 (CDC42 small effector 2)
- G3BP1 (G3BP stress granule assembly factor 1)
- RORA (RAR related orphan receptor A)
- SIX4 (SIX homeobox 4)
- SLC2A3 (solute carrier family 2 member 3)
- TENT4B (terminal nucleotidyltransferase 4B)

Weak evidence from PAR-CLIP, PMID 22012620 (3):
KLRD1 HMGA1 SRARP

Weak evidence from PAR-CLIP, PMID 22291592 (1):
ANKRD65

Weak evidence from PAR-CLIP, PMID 23446348 (4):
- PANK3 (pantothenate kinase 3)
- BNIP2 (BCL2 interacting protein 2)
- ZNF460 (zinc finger protein 460)
- CBX6 (chromobox 6)

Weak evidence from PAR-CLIP, PMID 23592263 (6):
DNAJB4, EIF5AL1, MCOLN2, PRICKLE4, SGK1, WARS1

Weak evidence from PAR-CLIP, PMID 23708386 (1):
IFFO2

Weak evidence from PAR-CLIP, PMID 24398324 (1):
- PFN1 (profilin 1)

Weak evidence from PAR-CLIP, PMID 26701625 (5):
HNRNPA2B1 HSP90AB1 RNF40 SH3BGRL3 STX1A

microRNA: hsa-miR-4641
